# Pkd2-Pkhd1 complex
Organism: Mus musculus
Source: CORUM 5.0

Subunits:
- Pkd2
- Pkhd1